# Levobunolol
KEGG compound C07914
Also called: (-)-Bunolol

Properties
* Formula: C17H25NO3
* Exact mass: 291.1834
* Mol weight: 291.3853

Comment
* Same as: D08115

Cross-references
* CAS: 47141-42-4
* PubChem: 10116
* ChEBI: 6438
* NIKKAJI: J237.992I
